Toward Understanding the Molecular Role of SNX27/Retromer in Human Health and Disease
Toward Understanding the Molecular Role of SNX27/Retromer in Human Health and Disease. Mintu Chandra, et al. Front Cell Dev Biol. 2021;9:642378. PMC8083963, F2

Sorting nexin 27 (SNX27) domain architecture. SNX27 contains a modular architecture with three established domains: the N-terminal PDZ domain (light blue), middle PX domain (gray), and C-terminal FERM domain (purple), which is divided into F1, F2, and F3 sub-domains. Key interactions in the SNX27/retromer pathway are indicated. VPS26 (dark blue) binds the PDZ domain. Ras binds the F1 sub-domain, and FAM21 engages both the SNX27 F3 sub-domain and retromer VPS35 subunit. All three SNX27 domains directly engage protein partners embedded in membranes enriched for PI3P.

Automatic matches of the figure's words to Homo sapiens gene names (unchecked): VPS35, F2, F3, VPS29
